ELL2 (Homo sapiens): relations recorded in Comparative Toxicogenomics Database
Pathway Commons computed the links between genes from records about chemicals. Many just mean that two genes share a chemical or a treatment in the cited papers.

ELL2 has its expression controlled by EGF [PMID 24758408]; NOG [PMID 27188386].
ELL2 has its state changed by AQP7 [PMID 11972053, 32406909]; AQP9 [PMID 11972053, 19341753, 32406909]; AS3MT [PMID 28537708, 32406909]; CTSL [PMID 23968587, 32406909]; GSTO1 [PMID 16930657, 32406909]; PNP [PMID 12928150, 19248796, 32406909]; SLCO1B1 [PMID 16479312, 32406909].
ELL2 is affected by (-)-epigallocatechin 3-gallate [PMID 22079256]; 17alpha-ethynylestradiol [PMID 20170705, 26865667]; 17beta-estradiol [PMID 24758408, 31614463]; 17beta-hydroxy-17-methylestra-4,9,11-trien-3-one [PMID 16751804, 17010675]; 17beta-hydroxy-5alpha-androstan-3-one [PMID 29581250]; 2,3,7,8-tetrachlorodibenzodioxine [PMID 17035482, 18796159, 19684285, 21570461, 22298810]; Copper [PMID 24690739]; N(alpha)-methyl-L-tryptophan [PMID 31054353]; Zinc deficiency [PMID 18593933]; aflatoxin B1 [PMID 21641981, 27153756]; all-trans-retinoic acid [PMID 21934132, 33167477]; arsenite(3-) [PMID 23974009, 32406909]; benzo[a]pyrene [PMID 26238291, 27901495]; benzo[a]pyrene diol epoxide I [PMID 19150397, 20018196, 26238291]; bisphenol A [PMID 20170705, 21786754, 22576693, 25047013, 25181051, 25594700]; butan-1-ol [PMID 29432896]; cadmium atom [PMID 21172416]; cadmium dichloride [PMID 26472689]; caffeine [PMID 35688186]; cannabidiol [PMID 33244087]; copper(II) sulfate [PMID 19549813]; crocidolite asbestos [PMID 18687144]; cyclosporin A [PMID 20106945, 25562108]; dioxygen [PMID 24236059]; diquat [PMID 21172416].
ELL2 is affected by disulfiram [PMID 24690739]; dorsomorphin [PMID 27188386]; entinostat [PMID 27188386]; enzalutamide [PMID 29581250]; geldanamycin [PMID 26705709]; genistein [PMID 26865667]; hydrogen peroxide [PMID 20044591]; isotretinoin [PMID 20436886]; leflunomide [PMID 24136188, 28988120]; methylmercury chloride [PMID 23103053, 28001369]; nickel atom [PMID 14575637]; paracetamol [PMID 21420995, 26497421, 32479839, 33387578]; phenol [PMID 17547211]; phenylmercury acetate [PMID 26272509, 27188386]; potassium chromate [PMID 22079256]; quercetin [PMID 21632981]; silicon dioxide [PMID 25895662]; sodium arsenite [PMID 28589171]; sulforaphane [PMID 26833863]; sunitinib [PMID 31533062]; triadimefon [PMID 26705709]; trichostatin A [PMID 14575637, 24935251, 26705709, 27188386]; urethane [PMID 28818685]; valproic acid [PMID 19101580, 23179753, 23527032, 25979313, 26272509, 27188386 and 2 more]; vorinostat [PMID 27188386].
ELL2 is affected by zoledronic acid [PMID 20977926].
ELL2 is in a complex with G3BP1.